EC 6.3.5.9: hydrogenobyrinic acid a,c-diamide synthase (glutamine-hydrolyzing)

Class: Ligases (EC 6.-.-.-) > Forming carbon-nitrogen bonds (EC 6.3.-.-) > Carbon--nitrogen ligases with glutamine as amido-N-donor (EC 6.3.5.-)
Reaction catalysed:
- hydrogenobyrinate + 2 L-glutamine + 2 ATP + 2 H2O = hydrogenobyrinate a,c-diamide + 2 L-glutamate + 2 ADP + 2 phosphate + 2 H(+)
Rhea reactions: hydrogenobyrinate + 2 L-glutamine + 2 ATP + 2 H2O = hydrogenobyrinate a,c-diamide + 2 L-glutamate + 2 ADP + 2 phosphate + 2 H(+) (RHEA:12544)
Comments:
- This enzyme, which participates in the aerobic (late cobalt insertion) cobalamin biosynthesis pathway, generates hydrogenobyrinate a,c-diamide, the substrate required by EC 6.6.1.2 which adds cobalt to the macrocycle.
- The equivalent reaction in the anaerobic cobalamin biosynthesis pathway is catalyzed by EC 6.3.5.11.
Cofactors recorded on its proteins: Mg(2+) (17)
Pathways recorded on its proteins:
- Cofactor biosynthesis; adenosylcobalamin biosynthesis; cob(II)yrinate a,c-diamide from precorrin-2 (aerobic route) (17)

Swiss-Prot proteins (17 in 17 organisms):
- Agrobacterium fabrum (strain C58 / ATCC 33970) (Agrobacterium tumefaciens (strain C58)): cobB (Q8UBQ8)
- Brucella abortus biovar 1 (strain 9-941): cobB (Q57CK2)
- Brucella anthropi (strain ATCC 49188 / DSM 6882 / CCUG 24695 / JCM 21032 / LMG 3331 / NBRC 15819 / NCTC 12168 / Alc 37) (Ochrobactrum anthropi): cobB (A6X051)
- Brucella melitensis biotype 1 (strain ATCC 23456 / CCUG 17765 / NCTC 10094 / 16M): cobB (Q8YHU1)
- Brucella ovis (strain ATCC 25840 / 63/290 / NCTC 10512): cobB (A5VR62)
- Brucella suis biovar 1 (strain 1330): cobB (Q8G020)
- Mesorhizobium japonicum (strain LMG 29417 / CECT 9101 / MAFF 303099) (Mesorhizobium loti (strain MAFF 303099)): cobB (Q98KP1)
- Mycobacterium bovis (strain ATCC BAA-935 / AF2122/97): cobB (P63836)
- Mycobacterium tuberculosis (strain ATCC 25618 / H37Rv): cobB (P9WP97)
- Mycobacterium tuberculosis (strain CDC 1551 / Oshkosh): cobB (P9WP96)
- Pseudomonas aeruginosa (strain ATCC 15692 / DSM 22644 / CIP 104116 / JCM 14847 / LMG 12228 / 1C / PRS 101 / PAO1): cobB (Q9I471)
- Rhizobium meliloti (strain 1021) (Ensifer meliloti) (Sinorhizobium meliloti): cobB (Q92P48)
- Rhodobacter capsulatus (strain ATCC BAA-309 / NBRC 16581 / SB1003): cobB (O68108)
- Sinorhizobium sp: cobB (P21632)
- Streptomyces coelicolor (strain ATCC BAA-471 / A3(2) / M145): cobB (Q9RJ16)
- Stutzerimonas stutzeri (strain A1501) (Pseudomonas stutzeri): cobB (A4VJ35)
- Thermobifida fusca (strain YX): cobB (Q47T68)
